CROCC
Organism: Homo sapiens
Identifier: Q5TZA2
Protein name: Rootletin

Regulation collected from pathway and interaction resources:
1. ATM (Serine-protein kinase ATM) acts on CROCC [PhosphoSite, SPIKE, iPTMnet; PMID 24240686, 17525332]
2. CCDC102B (Coiled-coil domain-containing protein 102B) activates CROCC [SIGNOR; PMID 30404835]
3. CDK2 (Cyclin-dependent kinase 2) inhibits CROCC [PhosphoSite, RLIMS-P, SIGNOR, iPTMnet; PMID 22610972]
4. LRRC45 (Leucine-rich repeat-containing protein 45) activates CROCC [SIGNOR; PMID 24035387]
5. FOXP3 (Forkhead box protein P3) regulates transcription of CROCC [HTRIdb; PMID 20554955]
6. MITF (Microphthalmia-associated transcription factor) regulates transcription of CROCC [HOCOMOCO, JASPAR, PAZAR, DoRothEA confidence C; PMID 21258399]
7. SMARCA4 (SWI/SNF-related matrix-associated actin-dependent regulator of chromatin subfamily A member 4) regulates transcription of CROCC [PAZAR; PMID 19505939]
8. TRIM28 (Transcription intermediary factor 1-beta) regulates transcription of CROCC [PAZAR; PMID 17542650]
9. Phosphorylation at Ser763 by CDK2 [PhosphoSite]
10. Phosphorylation at Ser922 by ATM [PhosphoSite]
11. Phosphorylation at Ser1460 by CDK2 [PhosphoSite, RLIMS-P, SIGNOR; PMID 22610972]

Intercellular roles and location: ecm, intracellular